Pathway figure: High Phosphorus Diet Affects Lipid Metabolism in Rat Liver: A DNA Microarray Analysis
Paper: A High Phosphorus Diet Affects Lipid Metabolism in Rat Liver: A DNA Microarray Analysis. Sunwoo Chun, et al. PLoS One. 2016;11(5):e0155386. PMC4871335, F3
Automatic matches of the figure's words to Homo sapiens gene names (unchecked): CYP7A1, HMGCR, SQLE, FASN, CRAT, ELOVL6, CROT, CPT1A, ACLY, ACOT2, ACOT4, ACOT1, DECR1, ELOVL2, FADS2

Caption: The HP diet induced alterations in the hepatic expression of enzymes involved in lipid catabolism and biosynthesis. Enzymes and factors whose mRNA expression is higher and lower in the livers of HP diet-fed rats are shown in red and blue, respectively, in comparison to their expression in the livers of control diet-fed rats. See for DEGs related to lipid metabolism. Up- and down-regulated pathways are represented with red and blue arrows, respectively. PUFA, polyunsaturated fatty acid; TCA, tricarboxylic acid.
